Characterised fungal biosynthetic genes: subglutinols (FunBGCs)

Organism: Arthrinium sacchari Kumo-3

Genes, in cluster order
- dpasC (336 aa, +): UbiA-like prenyltransferase DpasC